10-Hydroxy-alpha-humulene (cpd21462) in ModelSEED biochemistry

formula C15H24O, charge 0, mass 220.0; SMILES C/C1=C\CC(C)(C)/C=C/C(O)/C(C)=C/CC1; InChIKey NLCQRJBYGGWZRQ-SKTNYSRSSA-N

Synonyms: (2E,6E,10E)-2,6,9,9-tetramethylcycloundeca-2,6,10-trien-1-ol; 8-hydroxy-alpha-humulene; zerumbol

KEGG C20229; MetaCyc CPD-11422; ChEBI 63893

Formed in:
- NADPH + O2 + H+ + Humulene => H2O + NADP + 10-Hydroxy-alpha-humulene (rxn16774, EC 1.14.13.150)
- O2 + Humulene + Reduced flavin <=> H2O + H+ + Flavin + 10-Hydroxy-alpha-humulene (rxn47664, EC 1.14.14.113)
- O2 + Humulene + reduced [NADPH--hemoprotein reductase] <=> H2O + H+ + 10-Hydroxy-alpha-humulene + oxidized [NADPH--hemoprotein reductase] (rxn50078)
Consumed in:
- NAD + 10-Hydroxy-alpha-humulene <=> NADH + H+ + Zerumbone (rxn16834, EC 1.1.1.326)